Sarothralin
KEGG compound C09969

Properties
Formula: C31H34O8
Exact mass: 534.2254
Mol weight: 534.60

Cross-references
CAS: 96624-40-7
PubChem: 12155
KNApSAcK: C00003017
NIKKAJI: J137.916J
